MNXR105488: ATP-binding Cassette (ABC)

Reaction: (9Z)-octadecenoate (MNXM1364393) [side 1] + H(+) (MNXM1) [side 2] + ADP (MNXM40333) [side 2] + phosphate (MNXM9) [side 2] = (9Z)-octadecenoate (MNXM1364393) [side 2] + ATP (MNXM3) [side 2] + H2O (WATER) [side 2]
Mass and charge balanced. Transport between compartments.
EC numbers: 3.A.1.211.1

The same reaction in each source database:
- BiGG r1516 (ATP-binding Cassette (ABC)): ADP C10H12N5O10P2 [cytosol] + H+ [cytosol] + Phosphate [cytosol] + Octadecenoate (n-C18:1) [extracellular] = ATP C10H12N5O13P3 [cytosol] + H2O H2O [cytosol] + Octadecenoate (n-C18:1) [cytosol]
- VMH r1516: Water [cytosol] + ATP [cytosol] + octadecenoate (n-C18:1) [cytosol] => h [cytosol] + ADP [cytosol] + hydrogenphosphate [cytosol] + octadecenoate (n-C18:1) [extracellular]
